Guanabenz
Rattus norvegicus, Comparative Toxicogenomics Database, MeSH D006143

Guanabenz results in increased expression of protein:
- Nppa (PMID 18378355)

Interactions in context:
- Guanabenz inhibits the reaction [Tunicamycin results in increased expression of DDIT3 protein] (PMID 24892553)
- Guanabenz promotes the reaction [Tunicamycin results in increased phosphorylation of EIF2S1 protein] (PMID 24892553)
- Guanabenz inhibits the reaction [Tunicamycin results in increased phosphorylation of ERN1 protein] (PMID 24892553)
- Guanabenz inhibits the reaction [Tunicamycin results in increased expression of HSPA5 protein] (PMID 24892553)

Effects on cell and tissue processes:
- Guanabenz inhibits the reaction [Doxorubicin results in decreased cell population proliferation], in Myocytes, Cardiac, Cells, Cultured (PMID 24892553)
- Guanabenz inhibits the reaction [Hydrogen Peroxide results in decreased cell population proliferation], in Myocytes, Cardiac, Cells, Cultured (PMID 24892553)
- Guanabenz inhibits the reaction [Thapsigargin results in decreased cell population proliferation], in Myocytes, Cardiac, Cells, Cultured (PMID 24892553)
- Guanabenz inhibits the reaction [Tunicamycin results in decreased cell population proliferation], in Myocytes, Cardiac, Cells, Cultured (PMID 24892553)
- Guanabenz inhibits the reaction [Norepinephrine results in increased vasoconstriction], in Carotid Arteries (PMID 1974660)
